MNXR204052: reaction in the MetaNetX namespace

Reaction: 6-beta-OH-gliclazide-glucuronide [side 1] = 6-beta-OH-gliclazide-glucuronide [side 2]
Mass and charge balanced. Transport between compartments.

The same reaction in each source database:
- VMH 6BHGLZGLCitr: 6-beta-OH-gliclazide-glucuronide [endoplasmic reticulum] => 6-beta-OH-gliclazide-glucuronide [cytosol]
- VMH 6BHGLZGLCt: 6-beta-OH-gliclazide-glucuronide [extracellular] => 6-beta-OH-gliclazide-glucuronide [cytosol]
- VMH 6BHGLZGLCtev: 6-beta-OH-gliclazide-glucuronide [cytosol] => 6-beta-OH-gliclazide-glucuronide [extracellular]
- VMH 6BHGLZGLCtex: 6-beta-OH-gliclazide-glucuronide [extracellular] => 6-beta-OH-gliclazide-glucuronide [periplasm]
